deoxyflexixanthin (cpd33912) in ModelSEED biochemistry

formula C40H54O2, charge 0, mass 566.865; SMILES CC1=C(/C=C/C(C)=C/C=C/C(C)=C/C=C/C=C(C)/C=C/C=C(C)/C=C/C=C(C)/C=C/CC(C)(C)O)C(C)(C)CCC1=O; InChIKey GCDPDLHIDNBTJP-BOBWQXBNSA-N

MetaCyc CPD-20674

Formed in:
- 2 O2 + Myxocoxanthin + 2 Donor-H2 <=> 3 H2O + 2 Acceptor + deoxyflexixanthin (rxn45523)
- dihydroxydeoxyflexixanthin => H2O + deoxyflexixanthin (rxn47688)
Consumed in:
- O2 + Donor-H2 + deoxyflexixanthin <=> H2O + Acceptor + flexixanthin (rxn45889)